ZNF692 (zinc finger protein 692)
Homo sapiens, CollecTRI2

Regulator class: DNA-binding transcription factor
Content: signed links from curated resources and from text mining of abstracts (ExTRI2); counts in brackets are statements of an increase or a decrease

Activated targets (3):
- CCND1 (cyclin D1): ExTRI2; PMID 30816443
- CDK2 (cyclin dependent kinase 2): ExTRI2; PMID 30816443
- MMP9 (matrix metallopeptidase 9): ExTRI2; PMID 30816443

Repressed targets (5):
- FLT4 (fms related receptor tyrosine kinase 4): ExTRI2; PMID 37307709
- PCK1 (phosphoenolpyruvate carboxykinase 1): GOA, SIGNOR, NTNU Curated (0 up, 5 down); PMID 17097062, 21910974
- IRF4 (interferon regulatory factor 4): ExTRI2; PMID 37307709
- CDKN1B (cyclin dependent kinase inhibitor 1B): ExTRI2 (0 up, 2 down); PMID 30466806, 30816443
- PCK2 (phosphoenolpyruvate carboxykinase 2, mitochondrial): ExTRI2 (0 up, 2 down); PMID 17097062
